MNXR189414: ethylbenzene hydroxylase

Reaction: AH2 + (S)-1-phenylethanol = ethylbenzene + A + H2O
Not balanced or not checked.
Compounds:
- AH2 (MNXM1105763; chebi:17499), H4*, charge 0, SMILES [H][*]([H])([H])[H]
- (S)-1-phenylethanol (MNXM730053; chebi:16346), C8H10O, charge 0, SMILES C[C@H](O)C1=CC=CC=C1
- ethylbenzene (MNXM2120; chebi:16101), C8H10, charge 0, SMILES CCC1=CC=CC=C1
- A (MNXM35; chebi:13193), H4*, charge 0, SMILES [H][*]([H])([H])[H]
- H2O (WATER; mnx:WATER), H2O, charge 0, SMILES [H]O[H]
EC numbers: 1.17.99.2 (ethylbenzene hydroxylase)

The same reaction in each source database:
- Rhea 17897: ethylbenzene + A + H2O = (S)-1-phenylethanol + AH2
